MNXR158998: reaction in the MetaNetX namespace

Reaction: Formimino-glycine (MNXM1092978) = 4-imidazolone (MNXM1093216) + H2O (WATER)
Not balanced or not checked.
Compounds:
- Formimino-glycine (MNXM1092978; biggM:fgly)
- 4-imidazolone (MNXM1093216; biggM:i4mzo)
- H2O (WATER; mnx:WATER), H2O, charge 0, SMILES [H]O[H]

The same reaction in each source database:
- BiGG IM4A: Formimino-glycine = H2O H2O + 4-imidazolone
